Caption: The cGAS-STING pathway in bacterial infection and bacterial immunity. (A) cGAS senses cytosolic dsDNA, catalyzes 2’3’-cGAMP that binds and activates STING anchored on ER, leading to IFN-I production. (B) The activity of the bacterial cGAS-like enzyme is inhibited by some metabolites or other unknown molecules in normal conditions. In response to phage infection, the inhibition of bacterial cGAS-like enzyme is relieved. Surprisingly, in addition to 3’3’-cGAMP, c-di-AMP, c-di-GMP, 2’3’-cGAMP can be generated by AbCdnD. The SAVED domain of Cap4 recognizes 2’3’-cGAMP, then its endonuclease domain cleaves viral DNA to defend against phage infection. Bacterial STING-TIR fusion protein activated by its ligands like c-di-GMP induces bacterial growth arrest by degrading NAD+. Upon activated by 3’3’-cGAMP, phospholipase degrades bacterial membrane to control phage infection.
Paper: The cGAS-STING Pathway in Bacterial Infection and Bacterial Immunity. Nanxin Liu, et al. Front Immunol. 2021;12:814709. PMC8793285, F4
Pathway figure: CGAS-STING Pathway in Bacterial Infection and Bacterial Immunity
